Organism: Homo sapiens
EC: 3.1.3.78
Location: Late endosome membrane; Lysosome membrane; Multi-pass membrane protein; Multi-pass membrane protein
General function: Involved in hydrolase activity
Specific function: Catalyzes the hydrolysis of the 4-position phosphate of phosphatidylinositol 4,5-bisphosphate. Does not hydrolyze phosphatidylinositol 3,4,5-trisphosphate, phosphatidylinositol 3,4-bisphosphate, inositol 3,5-bisphosphate, inositol 3,4-bisphosphate, phosphatidylinositol 5-monophosphate, phosphatidylinositol 4-monophosphate and phosphatidylinositol 3-monophosphate.
Domains: Tmemb_55A (PF09788)

Reactions
1-phosphatidyl-myo-inositol 4,5-bisphosphate + Water = 1-phosphatidyl-1D-myo-inositol 5-phosphate + Phosphate (experimental data)
1-phosphatidyl-1D-myo-inositol 4,5-bisphosphate + Water = 1-phosphatidyl-1D-myo-inositol 5-phosphate + Phosphate (experimental data)

Associated metabolites
Phosphatidylinositol-3,4,5-trisphosphate; PI(16:0/16:0); PI(16:0/16:1(9Z)); PI(16:0/16:2(9Z,12Z)); PI(16:0/18:0); PI(16:0/18:1(11Z)); PI(16:0/18:1(9Z)); PI(16:0/18:2(9Z,12Z)); PI(16:0/20:0); PI(16:0/20:2(11Z,14Z)); PI(16:0/20:3(5Z,8Z,11Z)); PI(16:0/20:3(8Z,11Z,14Z)); PI(16:0/20:4(5Z,8Z,11Z,14Z)); PI(16:0/20:4(8Z,11Z,14Z,17Z)); PI(16:0/22:2(13Z,16Z)); PI(16:0/22:3(10Z,13Z,16Z)); PI(16:0/22:4(10Z,13Z,16Z,19Z)); PI(16:0/22:4(7Z,10Z,13Z,16Z)); PI(16:0/22:5(4Z,7Z,10Z,13Z,16Z)); PI(16:0/22:5(7Z,10Z,13Z,16Z,19Z)); PI(16:1(9Z)/16:0); PI(16:1(9Z)/16:1(9Z)); PI(16:1(9Z)/18:0); PI(16:1(9Z)/18:1(11Z)); PI(16:1(9Z)/18:1(9Z)); PI(16:2(9Z,12Z)/16:0); PI(16:2(9Z,12Z)/18:0); PI(16:2(9Z,12Z)/22:3(10Z,13Z,16Z)); PI(18:0/16:0); PI(18:0/16:1(9Z)); PI(18:0/16:2(9Z,12Z)); PI(18:0/18:0); PI(18:0/18:2(9Z,12Z)); PI(18:0/18:3(6Z,9Z,12Z)); PI(18:0/18:3(9Z,12Z,15Z)); PI(18:0/20:2(11Z,14Z)); PI(18:0/20:3(5Z,8Z,11Z)); PI(18:0/20:3(8Z,11Z,14Z)); PI(18:0/20:4(5Z,8Z,11Z,14Z)); PI(18:0/20:4(8Z,11Z,14Z,17Z)); PI(18:0/22:4(10Z,13Z,16Z,19Z)); PI(18:0/22:4(7Z,10Z,13Z,16Z)); PI(18:0/22:5(4Z,7Z,10Z,13Z,16Z)); PI(18:0/22:5(7Z,10Z,13Z,16Z,19Z)); PI(18:0/22:6(4Z,7Z,10Z,13Z,16Z,19Z)); PI(18:1(11Z)/16:0); PI(18:1(11Z)/16:1(9Z)); PI(18:1(11Z)/18:1(11Z)); PI(18:1(11Z)/18:1(9Z)); PI(18:1(11Z)/18:2(9Z,12Z)); PI(18:1(11Z)/18:3(6Z,9Z,12Z)); PI(18:1(11Z)/18:3(9Z,12Z,15Z)); PI(18:1(11Z)/20:1(11Z)); PI(18:1(11Z)/20:3(5Z,8Z,11Z)); PI(18:1(11Z)/20:3(8Z,11Z,14Z)); PI(18:1(11Z)/20:4(5Z,8Z,11Z,14Z)); PI(18:1(11Z)/20:4(8Z,11Z,14Z,17Z)); PI(18:1(9Z)/16:0); PI(18:1(9Z)/16:1(9Z)); PI(18:1(9Z)/18:1(11Z)); PI(18:1(9Z)/18:1(9Z)); PI(18:1(9Z)/18:2(9Z,12Z)); PI(18:1(9Z)/18:3(6Z,9Z,12Z)); PI(18:1(9Z)/18:3(9Z,12Z,15Z)); PI(18:1(9Z)/20:1(11Z)); PI(18:1(9Z)/20:3(5Z,8Z,11Z)); PI(18:1(9Z)/20:3(8Z,11Z,14Z)); PI(18:1(9Z)/20:4(5Z,8Z,11Z,14Z)); PI(18:1(9Z)/20:4(8Z,11Z,14Z,17Z)); PI(18:2(9Z,12Z)/16:0); PI(18:2(9Z,12Z)/18:0); PI(18:2(9Z,12Z)/18:1(11Z)); PI(18:2(9Z,12Z)/18:1(9Z)); PI(18:2(9Z,12Z)/18:2(9Z,12Z)); PI(18:2(9Z,12Z)/20:0); PI(18:2(9Z,12Z)/20:1(11Z)); PI(18:2(9Z,12Z)/20:2(11Z,14Z)); PI(18:2(9Z,12Z)/20:3(5Z,8Z,11Z)); PI(18:2(9Z,12Z)/20:3(8Z,11Z,14Z)); PI(18:2(9Z,12Z)/22:2(13Z,16Z)); PI(18:2(9Z,12Z)/22:3(10Z,13Z,16Z)); PI(18:3(6Z,9Z,12Z)/18:0); PI(18:3(6Z,9Z,12Z)/18:1(11Z)); PI(18:3(6Z,9Z,12Z)/18:1(9Z)); PI(18:3(6Z,9Z,12Z)/22:3(10Z,13Z,16Z)); PI(18:3(9Z,12Z,15Z)/18:0); PI(18:3(9Z,12Z,15Z)/18:1(11Z)); PI(18:3(9Z,12Z,15Z)/18:1(9Z)); PI(18:3(9Z,12Z,15Z)/22:3(10Z,13Z,16Z)); PI(20:0/16:0); PI(20:0/18:2(9Z,12Z)); PI(20:0/20:3(8Z,11Z,14Z)); PI(20:0/20:4(5Z,8Z,11Z,14Z)); PI(20:1(11Z)/18:1(11Z)); PI(20:1(11Z)/18:1(9Z)); PI(20:1(11Z)/18:2(9Z,12Z)); PI(20:1(11Z)/20:4(5Z,8Z,11Z,14Z)); PI(20:1(11Z)/20:4(8Z,11Z,14Z,17Z)); PI(20:2(11Z,14Z)/16:0); PI(20:2(11Z,14Z)/18:0); PI(20:2(11Z,14Z)/18:2(9Z,12Z)); PI(20:2(11Z,14Z)/20:2(11Z,14Z)); PI(20:3(5Z,8Z,11Z)/16:0); PI(20:3(5Z,8Z,11Z)/18:0); PI(20:3(5Z,8Z,11Z)/18:1(11Z)); PI(20:3(5Z,8Z,11Z)/18:1(9Z)); PI(20:3(5Z,8Z,11Z)/18:2(9Z,12Z)); PI(20:3(5Z,8Z,11Z)/20:3(5Z,8Z,11Z)); PI(20:3(5Z,8Z,11Z)/20:3(8Z,11Z,14Z)); PI(20:3(8Z,11Z,14Z)/16:0); PI(20:3(8Z,11Z,14Z)/18:0); PI(20:3(8Z,11Z,14Z)/18:1(11Z)); PI(20:3(8Z,11Z,14Z)/18:1(9Z)); PI(20:3(8Z,11Z,14Z)/18:2(9Z,12Z)); PI(20:3(8Z,11Z,14Z)/20:3(5Z,8Z,11Z)); PI(20:3(8Z,11Z,14Z)/20:3(8Z,11Z,14Z)); PI(20:4(5Z,8Z,11Z,14Z)/16:0); PI(20:4(5Z,8Z,11Z,14Z)/18:0); PI(20:4(5Z,8Z,11Z,14Z)/18:1(11Z)); PI(20:4(5Z,8Z,11Z,14Z)/18:1(9Z)); PI(20:4(5Z,8Z,11Z,14Z)/20:0); PI(20:4(5Z,8Z,11Z,14Z)/20:1(11Z)); PI(20:4(8Z,11Z,14Z,17Z)/16:0); PI(20:4(8Z,11Z,14Z,17Z)/18:0); PI(20:4(8Z,11Z,14Z,17Z)/18:1(11Z)); PI(20:4(8Z,11Z,14Z,17Z)/18:1(9Z)); PI(20:4(8Z,11Z,14Z,17Z)/20:0); PI(20:4(8Z,11Z,14Z,17Z)/20:1(11Z)); PI(22:2(13Z,16Z)/16:0); PI(22:2(13Z,16Z)/18:2(9Z,12Z)); PI(22:3(10Z,13Z,16Z)/16:0); PI(22:3(10Z,13Z,16Z)/16:2(9Z,12Z)); PI(22:3(10Z,13Z,16Z)/18:2(9Z,12Z)); PI(22:3(10Z,13Z,16Z)/18:3(6Z,9Z,12Z)); PI(22:3(10Z,13Z,16Z)/18:3(9Z,12Z,15Z)); PI(22:4(10Z,13Z,16Z,19Z)/16:0); PI(22:4(10Z,13Z,16Z,19Z)/18:0); PI(22:4(7Z,10Z,13Z,16Z)/16:0); PI(22:4(7Z,10Z,13Z,16Z)/18:0); PI(22:5(4Z,7Z,10Z,13Z,16Z)/16:0); PI(22:5(4Z,7Z,10Z,13Z,16Z)/18:0); PI(22:5(7Z,10Z,13Z,16Z,19Z)/16:0); PI(22:5(7Z,10Z,13Z,16Z,19Z)/18:0); PI(22:6(4Z,7Z,10Z,13Z,16Z,19Z)/18:0); PIP(16:0/22:4(10Z,13Z,16Z,19Z)); PIP(16:0/18:0); PIP(16:0/18:1(11Z)); PIP[3'](16:0/18:1(9Z)); PIP(16:0/18:2(9Z,12Z)); PIP(16:0/20:1(11Z)); PIP(16:0/20:2(11Z,14Z)); PIP(16:0/20:3(5Z,8Z,11Z)); PIP(16:0/20:3(8Z,11Z,14Z)); PIP(16:0/20:4(5Z,8Z,11Z,14Z)); PIP(16:0/20:4(8Z,11Z,14Z,17Z)); PIP(16:0/22:2(13Z,16Z)); PIP(16:0/22:4(7Z,10Z,13Z,16Z)); PIP(16:0/22:5(4Z,7Z,10Z,13Z,16Z)); PIP(16:0/22:5(7Z,10Z,13Z,16Z,19Z)); PIP(16:1(9Z)/16:1(9Z)); PIP(16:1(9Z)/18:0); PIP(16:1(9Z)/18:1(11Z)); PIP(16:1(9Z)/18:1(9Z)); PIP(16:2(9Z,12Z)/16:0); PIP(16:2(9Z,12Z)/18:0); PIP(16:2(9Z,12Z)/22:3(10Z,13Z,16Z)); PIP(18:0/16:0); PIP(18:0/16:1(9Z)); PIP(18:0/16:2(9Z,12Z)); PIP(18:0/18:1(11Z)); PIP(18:0/18:1(9Z)); PIP(18:0/18:2(9Z,12Z)); PIP(18:0/18:3(6Z,9Z,12Z)); PIP(18:0/18:3(9Z,12Z,15Z)); PIP(18:0/20:3(5Z,8Z,11Z)); PIP(18:0/20:3(8Z,11Z,14Z)); PIP(18:0/20:4(5Z,8Z,11Z,14Z)); PIP(18:0/20:4(8Z,11Z,14Z,17Z)); PIP(18:1(11Z)/16:0); PIP(18:1(11Z)/16:1(9Z)); PIP(18:1(11Z)/18:0); PIP(18:1(11Z)/18:1(11Z)); PIP(18:1(11Z)/18:1(9Z)); PIP(18:1(11Z)/18:2(9Z,12Z)); PIP(18:1(11Z)/18:3(6Z,9Z,12Z)); PIP(18:1(11Z)/20:3(5Z,8Z,11Z)); PIP(18:1(11Z)/20:3(8Z,11Z,14Z)); PIP(18:1(11Z)/20:4(5Z,8Z,11Z,14Z)); PIP(18:1(11Z)/20:4(8Z,11Z,14Z,17Z)); PIP(18:1(15Z)/20:1(11Z)); PIP(18:1(9Z)/16:0); PIP(18:1(9Z)/16:1(9Z)); PIP(18:1(9Z)/18:0); PIP(18:1(9Z)/18:1(11Z)); PIP(18:1(9Z)/18:1(9Z)); PIP(18:1(9Z)/18:2(9Z,12Z)); PIP(18:1(9Z)/20:1(11Z)); PIP(18:1(9Z)/20:3(5Z,8Z,11Z)); PIP(18:1(9Z)/20:3(8Z,11Z,14Z)); PIP(18:1(9Z)/20:4(5Z,8Z,11Z,14Z)); PIP(18:1(9Z)/20:4(8Z,11Z,14Z,17Z)); PIP(18:1(9Z)/18:3(6Z,9Z,12Z)); PIP(18:2(9Z,12Z)/16:0); PIP(18:2(9Z,12Z)/18:0); PIP(18:2(9Z,12Z)/18:1(11Z)); PIP(18:2(9Z,12Z)/18:1(9Z)); PIP(18:2(9Z,12Z)/18:2(9Z,12Z)); PIP(18:2(9Z,12Z)/20:0); PIP(18:2(9Z,12Z)/20:1(11Z)); PIP(18:2(9Z,12Z)/20:2(11Z,14Z)); PIP(18:2(9Z,12Z)/20:3(5Z,8Z,11Z)); PIP(18:2(9Z,12Z)/20:3(8Z,11Z,14Z)); PIP(18:3(6Z,9Z,12Z)/18:0); PIP(18:3(6Z,9Z,12Z)/18:1(11Z)); PIP(18:3(6Z,9Z,12Z)/18:1(9Z)); PIP(18:3(9Z,12Z,15Z)/18:0); PIP(20:0/18:2(9Z,12Z)); PIP(20:1(11Z)/16:0); PIP(20:1(11Z)/18:1(11Z)); PIP(20:1(11Z)/18:1(9Z)); PIP(20:1(11Z)/18:2(9Z,12Z)); PIP(20:2(11Z,14Z)/18:0); PIP(20:2(11Z,14Z)/16:0); PIP(20:2(11Z,14Z)/18:2(9Z,12Z)); PIP(20:3(5Z,8Z,11Z)/16:0); PIP(20:3(5Z,8Z,11Z)/18:0); PIP(20:3(5Z,8Z,11Z)/18:1(11Z)); PIP(20:3(5Z,8Z,11Z)/18:1(9Z)); PIP(20:3(5Z,8Z,11Z)/18:2(9Z,12Z)); PIP(20:3(8Z,11Z,14Z)/16:0); PIP(20:3(8Z,11Z,14Z)/18:0); PIP(20:3(8Z,11Z,14Z)/18:1(11Z)); PIP(20:3(8Z,11Z,14Z)/18:1(9Z)); PIP(20:3(8Z,11Z,14Z)/18:2(9Z,12Z)); PIP(20:4(5Z,8Z,11Z,14Z)/16:0); PIP(20:4(5Z,8Z,11Z,14Z)/18:0); PIP(20:4(5Z,8Z,11Z,14Z)/18:1(11Z)); PIP(20:4(5Z,8Z,11Z,14Z)/18:1(9Z)); PIP(20:4(8Z,11Z,14Z,17Z)/16:0); PIP(20:4(8Z,11Z,14Z,17Z)/18:0); PIP(20:4(8Z,11Z,14Z,17Z)/18:1(11Z)); PIP(20:4(8Z,11Z,14Z,17Z)/18:1(9Z)); PIP(22:2(13Z,16Z)/16:0); PIP(22:3(10Z,13Z,16Z)/16:2(9Z,12Z)); PIP(22:4(10Z,13Z,16Z,19Z)/16:0); PIP(22:4(7Z,10Z,13Z,16Z)/16:0); PIP(22:5(4Z,7Z,10Z,13Z,16Z)/16:0); PIP(22:5(7Z,10Z,13Z,16Z,19Z)/16:0); PIP2(16:0/16:0); PIP2(16:0/16:1(9Z)); PIP2(16:0/16:2(9Z,12Z)); PIP2(16:0/18:0); PIP2(16:0/18:1(11Z)); PIP2(16:0/18:1(9Z)); PIP2(16:0/18:2(9Z,12Z)); PIP2(16:0/20:1(11Z)); PIP2(16:0/20:2(11Z,14Z)); PIP2(16:0/20:3(5Z,8Z,11Z)); PIP2(16:0/20:3(8Z,11Z,14Z)); PIP2(16:0/20:4(5Z,8Z,11Z,14Z)); PIP2(16:0/20:4(8Z,11Z,14Z,17Z)); PIP2(16:0/22:2(13Z,16Z)); PIP2(16:0/22:3(10Z,13Z,16Z)); PIP2(16:0/22:4(10Z,13Z,16Z,19Z)); PIP2(16:0/22:4(7Z,10Z,13Z,16Z)); PIP2(16:0/22:5(4Z,7Z,10Z,13Z,16Z)); PIP2(16:0/22:5(7Z,10Z,13Z,16Z,19Z)); PIP2(16:1(9Z)/16:0); PIP2(16:1(9Z)/16:1(9Z)); PIP2(16:1(9Z)/18:0); PIP2(16:1(9Z)/18:1(11Z)); PIP2(16:1(9Z)/18:1(9Z)); PIP2(16:2(9Z,12Z)/16:0); PIP2(16:2(9Z,12Z)/18:0); PIP2(16:2(9Z,12Z)/22:3(10Z,13Z,16Z)); PIP2(18:0/16:0); PIP2(18:0/16:1(9Z)); PIP2(18:0/16:2(9Z,12Z)); PIP2(18:0/18:1(11Z)); PIP2(18:0/18:1(9Z)); PIP2(18:0/18:2(9Z,12Z)); PIP2(18:0/18:3(6Z,9Z,12Z)); PIP2(18:0/18:3(9Z,12Z,15Z)); PIP2(18:0/20:2(11Z,14Z)); PIP2(18:0/20:3(5Z,8Z,11Z)); PIP2(18:0/20:3(8Z,11Z,14Z)); PIP2(18:0/20:4(5Z,8Z,11Z,14Z)); PIP2(18:0/20:4(8Z,11Z,14Z,17Z)); PIP2(18:1(11Z)/16:0); PIP2(18:1(11Z)/16:1(9Z)); PIP2(18:1(11Z)/18:0); PIP2(18:1(11Z)/18:1(11Z)); PIP2(18:1(11Z)/18:1(9Z)); PIP2(18:1(11Z)/18:2(9Z,12Z)); PIP2(18:1(11Z)/18:3(6Z,9Z,12Z)); PIP2(18:1(11Z)/18:3(9Z,12Z,15Z)); PIP2(18:1(11Z)/20:1(11Z)); PIP2(18:1(11Z)/20:3(5Z,8Z,11Z)); PIP2(18:1(11Z)/20:3(8Z,11Z,14Z)); PIP2(18:1(11Z)/20:4(5Z,8Z,11Z,14Z)); PIP2(18:1(11Z)/20:4(8Z,11Z,14Z,17Z)); PIP2(18:1(9Z)/16:0); PIP2(18:1(9Z)/16:1(9Z)); PIP2(18:1(9Z)/18:0); PIP2(18:1(9Z)/18:1(11Z)); PIP2(18:1(9Z)/18:1(9Z)); PIP2(18:1(9Z)/18:2(9Z,12Z)); PIP2(18:1(9Z)/18:3(6Z,9Z,12Z)); PIP2(18:1(9Z)/18:3(9Z,12Z,15Z)); PIP2(18:1(9Z)/20:1(11Z)); PIP2(18:1(9Z)/20:3(5Z,8Z,11Z)); PIP2(18:1(9Z)/20:3(8Z,11Z,14Z)); PIP2(18:1(9Z)/20:4(5Z,8Z,11Z,14Z)); PIP2(18:1(9Z)/20:4(8Z,11Z,14Z,17Z)); PIP2(18:2(9Z,12Z)/16:0); PIP2(18:2(9Z,12Z)/18:0); PIP2(18:2(9Z,12Z)/18:1(11Z)); PIP2(18:2(9Z,12Z)/18:1(9Z)); PIP2(18:2(9Z,12Z)/18:2(9Z,12Z)); PIP2(18:2(9Z,12Z)/20:0); PIP2(18:2(9Z,12Z)/20:1(11Z)); PIP2(18:2(9Z,12Z)/20:2(11Z,14Z)); PIP2(18:2(9Z,12Z)/20:3(5Z,8Z,11Z)); PIP2(18:2(9Z,12Z)/20:3(8Z,11Z,14Z)); PIP2(18:3(6Z,9Z,12Z)/18:0); PIP2(18:3(6Z,9Z,12Z)/18:1(11Z)); PIP2(18:3(6Z,9Z,12Z)/18:1(9Z)); PIP2(18:3(9Z,12Z,15Z)/18:0); PIP2(18:3(9Z,12Z,15Z)/18:1(11Z)); PIP2(18:3(9Z,12Z,15Z)/18:1(9Z)); PIP2(20:0/18:2(9Z,12Z)); PIP2(20:1(11Z)/16:0); PIP2(20:1(11Z)/18:1(11Z)); PIP2(20:1(11Z)/18:1(9Z)); PIP2(20:1(11Z)/18:2(9Z,12Z)); PIP2(20:2(11Z,14Z)/16:0); PIP2(20:2(11Z,14Z)/18:0); PIP2(20:2(11Z,14Z)/18:2(9Z,12Z)); PIP2(20:3(5Z,8Z,11Z)/16:0); PIP2(20:3(5Z,8Z,11Z)/18:0); PIP2(20:3(5Z,8Z,11Z)/18:1(11Z)); PIP2(20:3(5Z,8Z,11Z)/18:1(9Z)); PIP2(20:3(5Z,8Z,11Z)/18:2(9Z,12Z)); PIP2(20:3(8Z,11Z,14Z)/16:0); PIP2(20:3(8Z,11Z,14Z)/18:0); PIP2(20:3(8Z,11Z,14Z)/18:1(11Z)); PIP2(20:3(8Z,11Z,14Z)/18:1(9Z)); PIP2(20:3(8Z,11Z,14Z)/18:2(9Z,12Z)); PIP2(20:4(5Z,8Z,11Z,14Z)/16:0); PIP2(20:4(5Z,8Z,11Z,14Z)/18:0); PIP2(20:4(5Z,8Z,11Z,14Z)/18:1(11Z)); PIP2(20:4(5Z,8Z,11Z,14Z)/18:1(9Z)); PIP2(20:4(8Z,11Z,14Z,17Z)/16:0); PIP2(20:4(8Z,11Z,14Z,17Z)/18:0); PIP2(20:4(8Z,11Z,14Z,17Z)/18:1(11Z)); PIP2(20:4(8Z,11Z,14Z,17Z)/18:1(9Z)); PIP2(22:2(13Z,16Z)/16:0); PIP2(22:3(10Z,13Z,16Z)/16:0); PIP2(22:3(10Z,13Z,16Z)/16:2(9Z,12Z)); PIP2(22:4(10Z,13Z,16Z,19Z)/16:0); PIP2(22:4(7Z,10Z,13Z,16Z)/16:0); PIP2(22:5(4Z,7Z,10Z,13Z,16Z)/16:0); PIP2(22:5(7Z,10Z,13Z,16Z,19Z)/16:0); PIP3(16:0/16:0); PIP3(16:0/16:1(9Z)); PIP3(16:0/18:1(11Z)); PIP3(16:0/18:1(9Z)); PIP3(18:0/16:1(9Z)); PIP3(18:0/18:1(11Z)); PIP3(18:0/18:1(9Z)); PIP3(18:1(11Z)/18:1(11Z)); PIP3(18:1(11Z)/18:1(9Z)); PIP3(18:1(11Z)/20:3(5Z,8Z,11Z)); PIP3(18:1(11Z)/20:3(8Z,11Z,14Z)); PIP3(18:1(9Z)/18:1(11Z)); PIP3(18:1(9Z)/18:1(9Z)); PIP3(18:1(9Z)/20:3(5Z,8Z,11Z)); PIP3(18:1(9Z)/20:3(8Z,11Z,14Z)); PIP3(18:2(9Z,12Z)/20:1(11Z)); Water; Phosphate; phosphatidylinositol-4-phosphate; Phosphatidylinositol 3,4,5-trisphosphate

Gene Ontology
Cellular component: integral to membrane; late endosome membrane; lysosomal membrane
Molecular function: hydrolase activity

References
PMID 14702039, PMID 15489334, PMID 17974005, PMID 16365287

Protein: Transmembrane protein 55A (gene TMEM55A, UniProt Q8N4L2, HMDBP07344, locus 8q21.3); also called PtdIns-4,5-P2 4-Ptase II, Type II phosphatidylinositol 4,5-bisphosphate 4-phosphatase